MNXR113094: ent-copalyl-diphosphate diphosphate-lyase [ent-pimara-9(11),15-diene-forming]

Reaction: diphosphate (MNXM11) + ent-pimara-9(11),15-diene (MNXM5149) = ent-copalyl diphosphate (MNXM720)
Mass and charge balanced.
Compounds:
- diphosphate (MNXM11; chebi:33019), HO7P2, charge -3, SMILES [H]OP(=O)([O-])OP(=O)([O-])[O-]
- ent-pimara-9(11),15-diene (MNXM5149; chebi:50064), C20H32, charge 0, SMILES C=C[C@@]1(C)CC=C2[C@@H](CC[C@@H]3C(C)(C)CCC[C@@]23C)C1
- ent-copalyl diphosphate (MNXM720; chebi:58553), C20H33O7P2, charge -3, SMILES C=C1CC[C@@H]2C(C)(C)CCC[C@@]2(C)[C@@H]1CC/C(C)=C/COP(=O)([O-])OP(=O)([O-])[O-]
EC numbers: 4.2.3.31 (ent-pimara-9(11),15-diene synthase)

The same reaction in each source database:
- KEGG R09681 (ent-copalyl-diphosphate diphosphate-lyase [ent-pimara-9(11),15-diene-forming]): ent-Copalyl diphosphate <=> ent-Pimara-9(11),15-diene + Diphosphate
- MetaCyc RXN-9299: (-)-ent-copalyl diphosphate => ent-pimara--9(11),15-diene + diphosphate
- Rhea 25544: ent-copalyl diphosphate = ent-pimara-9(11),15-diene + diphosphate
- ModelSEED rxn16525 (ent-copalyl-diphosphate diphosphate-lyase [ent-pimara-9(11),15-diene-forming]; PMD synthase; R09681; ent-pimara-9(11),15-diene synthase): Copalyl diphosphate = PPi + H+ + ent-Pimara-9(11),15-diene
